# Multisubunit ACTR coactivator complex

Organism: Homo sapiens

## Subunits
CREB-binding protein (CREBBP, UniProt Q92793), EC 2.3.1.48. Acetylates histones, giving a specific tag for transcriptional activation. Also acetylates non-histone proteins, like NCOA3 and FOXO1. Binds specifically to phosphorylated CREB and enhances its transcriptional activity toward cAMP-responsive genes. Acts as a coactivator of ALX1 in the presence of EP300.
Histone acetyltransferase p300 (EP300, UniProt Q09472), EC 2.3.1.48. Functions as histone acetyltransferase and regulates transcription via chromatin remodeling. Acetylates all four core histones in nucleosomes. Histone acetylation gives an epigenetic tag for transcriptional activation. Mediates cAMP-gene regulation by binding specifically to phosphorylated CREB protein. Also functions as acetyltransferase for nonhistone targets. Acetylates 'Lys-131' of ALX1 and acts as its coactivator in the presence of CREBBP. Acetylates SIRT2 and is proposed to indirectly increase the transcriptional activity of TP53 through acetylation and subsequent attenuation of SIRT2 deacetylase function. Acetylates HDAC1 leading to its inactivation and modulation of transcription. Acts as a TFAP2A-mediated transcriptional coactivator in presence of CITED2. Plays a role as a coactivator of NEUROD1-dependent transcription of the secretin and p21 genes and controls terminal differentiation of cells in the intestinal epithelium. Promotes cardiac myocyte enlargement. Can also mediate transcriptional repression. Binds to and may be involved in the transforming capacity of the adenovirus E1A protein. In case of HIV-1 infection, it is recruited by the viral protein Tat. Regulates Tat's transactivating activity and may help inducing chromatin remodeling of proviral genes. Acetylates FOXO1 and enhances its transcriptional activity.
Nuclear receptor coactivator 3 (NCOA3, UniProt Q9Y6Q9), EC 2.3.1.48. Nuclear receptor coactivator that directly binds nuclear receptors and stimulates the transcriptional activities in a hormone-dependent fashion. Plays a central role in creating a multisubunit coactivator complex, which probably acts via remodeling of chromatin. Involved in the coactivation of different nuclear receptors, such as for steroids (GR and ER), retinoids (RARs and RXRs), thyroid hormone (TRs), vitamin D3 (VDR) and prostanoids (PPARs). Displays histone acetyltransferase activity. Also involved in the coactivation of the NF-kappa-B pathway via its interaction with the NFKB1 subunit. Interacts with PSMB9.
Histone acetyltransferase KAT2B (KAT2B, UniProt Q92831), EC 2.3.1.48. Functions as a histone acetyltransferase (HAT) to promote transcriptional activation. Has significant histone acetyltransferase activity with core histones (H3 and H4), and also with nucleosome core particles. Inhibits cell-cycle progression and counteracts the mitogenic activity of the adenoviral oncoprotein E1A. In case of HIV-1 infection, it is recruited by the viral protein Tat. Regulates Tat's transactivating activity and may help inducing chromatin remodeling of proviral genes.